MNXR116217: reaction in the MetaNetX namespace

Reaction: H2O2 (MNXM732620) + 4-nitrobenzaldehyde (MNXM8151) = O2 (MNXM735438) + 4-nitrobenzyl alcohol (MNXM8153)
Mass and charge balanced.
Compounds:
- H2O2 (MNXM732620; chebi:16240), H2O2, charge 0, SMILES [H]OO[H]
- 4-nitrobenzaldehyde (MNXM8151; chebi:66926), C7H5NO3, charge 0, SMILES O=CC1=CC=C([N+](=O)[O-])C=C1
- O2 (MNXM735438; chebi:15379), O2, charge 0, SMILES O=O
- 4-nitrobenzyl alcohol (MNXM8153; chebi:41214), C7H7NO3, charge 0, SMILES O=[N+]([O-])C1=CC=C(CO)C=C1
EC numbers: 1.1.3

The same reaction in each source database:
- MetaCyc R362-RXN: 4-nitrobenzyl alcohol + dioxygen => 4-nitrobenzaldehyde + hydrogen peroxide
- Rhea 80379: 4-nitrobenzyl alcohol + O2 = 4-nitrobenzaldehyde + H2O2
- ModelSEED rxn48348: O2 + 4-nitrobenzyl alcohol = H2O2 + 4-nitrobenzaldehyde
